spermine + O2 + H2O = spermine monoaldehyde + H2O2 + NH4(+)
Rhea reaction RHEA:69148

Left side:
- spermine [spermine(4+)]: CHEBI:45725; formula C10H30N4, charge 4; SMILES [NH3+]CCC[NH2+]CCCC[NH2+]CCC[NH3+]
- O2 [dioxygen]: CHEBI:15379; formula O2, charge 0; SMILES O=O
- H2O [water]: CHEBI:15377; formula H2O, charge 0; SMILES O
Right side:
- spermine monoaldehyde [spermine monoaldehyde(+3)]: CHEBI:180903; formula C10H26N3O, charge 3; SMILES [NH3+]CCC[NH2+]CCCC[NH2+]CCC=O
- H2O2 [hydrogen peroxide]: CHEBI:16240; formula H2O2, charge 0; SMILES OO
- NH4(+) [ammonium]: CHEBI:28938; formula H4N, charge 1; SMILES [NH4+]
Reaction SMILES (left to right): [NH3+]CCC[NH2+]CCCC[NH2+]CCC[NH3+].O=O.[H]O[H]>>[NH3+]CCC[NH2+]CCCC[NH2+]CCC=O.[H]OO[H].[H][N+]([H])([H])[H]
Status: approved, chemically balanced.
Gene Ontology function: GO:0008131 primary methylamine oxidase activity
Specific form of: a primary methyl amine + O2 + H2O = an aldehyde + H2O2 + NH4(+) (RHEA:16153)

Literature: PMID:2071588
